Drug: Triamcinolone hexacetonide (USP/INN)
KEGG drug D00985
Also called: Aristospan (TN)

Properties:
- Formula: C30H41FO7
- Exact mass: 532.2836
- Mol weight: 532.64

Efficacy:
- Anti-inflammatory, Glucocorticoid receptor agonist

Diseases:
- Discoid lupus erythematosus
- Lichen planus

Targets:
- NR3C1 (GR)

Pathways of the targets:
- Neuroactive ligand-receptor interaction (hsa04080)

Class:
- Anti-inflammatory
- DG01955  Corticosteroid
- DG02068  Glucocorticoid

Classification:
- Anatomical Therapeutic Chemical (ATC) classification > A ALIMENTARY TRACT AND METABOLISM > A01 STOMATOLOGICAL PREPARATIONS > A01A STOMATOLOGICAL PREPARATIONS > A01AC Corticosteroids for local oral treatment > A01AC01 Triamcinolone
- Anatomical Therapeutic Chemical (ATC) classification > C CARDIOVASCULAR SYSTEM > C05 VASOPROTECTIVES > C05A AGENTS FOR TREATMENT OF HEMORRHOIDS AND ANAL FISSURES FOR TOPICAL USE > C05AA Corticosteroids > C05AA12 Triamcinolone
- Anatomical Therapeutic Chemical (ATC) classification > D DERMATOLOGICALS > D07 CORTICOSTEROIDS, DERMATOLOGICAL PREPARATIONS > D07A CORTICOSTEROIDS, PLAIN > D07AB Corticosteroids, moderately potent (group II) > D07AB09 Triamcinolone
- Anatomical Therapeutic Chemical (ATC) classification > D DERMATOLOGICALS > D07 CORTICOSTEROIDS, DERMATOLOGICAL PREPARATIONS > D07X CORTICOSTEROIDS, OTHER COMBINATIONS > D07XB Corticosteroids, moderately potent, other combinations > D07XB02 Triamcinolone
- Anatomical Therapeutic Chemical (ATC) classification > H SYSTEMIC HORMONAL PREPARATIONS, EXCL. SEX HORMONES AND INSULINS > H02 CORTICOSTEROIDS FOR SYSTEMIC USE > H02A CORTICOSTEROIDS FOR SYSTEMIC USE, PLAIN > H02AB Glucocorticoids > H02AB08 Triamcinolone
- Anatomical Therapeutic Chemical (ATC) classification > R RESPIRATORY SYSTEM > R01 NASAL PREPARATIONS > R01A DECONGESTANTS AND OTHER NASAL PREPARATIONS FOR TOPICAL USE > R01AD Corticosteroids > R01AD11 Triamcinolone
- Anatomical Therapeutic Chemical (ATC) classification > R RESPIRATORY SYSTEM > R03 DRUGS FOR OBSTRUCTIVE AIRWAY DISEASES > R03B OTHER DRUGS FOR OBSTRUCTIVE AIRWAY DISEASES, INHALANTS > R03BA Glucocorticoids > R03BA06 Triamcinolone
- Anatomical Therapeutic Chemical (ATC) classification > S SENSORY ORGANS > S01 OPHTHALMOLOGICALS > S01B ANTIINFLAMMATORY AGENTS > S01BA Corticosteroids, plain > S01BA05 Triamcinolone
- USP drug classification > Dental and Oral Agents > Triamcinolone
- USP drug classification > Hormonal Agents, Stimulant/Replacement/Modifying (Adrenal) > Triamcinolone
- Drug groups > Anti-inflammatory > DG01955  Corticosteroid > DG02068  Glucocorticoid > DG00010  Triamcinolone
- Target-based classification of drugs > Nuclear receptors > Estrogen like receptors > 3-Ketosteroid receptor > NR3C1 (GR)

Comment:
- Same as: C08185
- ATC code: A01AC01 C05AA12 D07AB09 D07XB02 H02AB08 R01AD11 R03BA06 S01BA05
- Chemical structure group: DG00010
- Product (DG00010): D00385<JP> D00983<JP/US>

Cross-references:
- CAS: 5611-51-8
- PubChem: 7848048
- ChEBI: 9670
- LigandBox: D00985
- NIKKAJI: J8.026H
